Organism: Corynebacterium glutamicum (strain ATCC 13032 / DSM 20300 / JCM 1318 / BCRC 11384 / CCUG 27702 / LMG 3730 / NBRC 12168 / NCIMB 10025 / NRRL B-2784 / 534)

Sub-pathway: UDP from UMP (UMPK route)
Step 1 of 1: Uridylate kinase, gene pyrH (Cgl2024), UniProt P59004, EC 2.7.4.22
  UMP + ATP = UDP + ADP [RHEA:24400]
  Regulation: Inhibited by UTP.
  Location: Cytoplasm
  Function: Catalyzes the reversible phosphorylation of UMP to UDP.
  Evidence for the pathway: by sequence model

Sub-pathway: CTP from UDP
Step 2 of 2: CTP synthase, gene pyrG (Cgl1417), UniProt Q8NQL7, EC 6.3.4.2
  UTP + L-glutamine + ATP + H2O = CTP + L-glutamate + ADP + phosphate + 2 H(+) [RHEA:26426]
  L-glutamine + H2O = L-glutamate + NH4(+) [RHEA:15889]
  UTP + NH4(+) + ATP = CTP + ADP + phosphate + 2 H(+) [RHEA:16597]
  Regulation: Allosterically activated by GTP, when glutamine is the substrate; GTP has no effect on the reaction when ammonia is the substrate. The allosteric effector GTP functions by stabilizing the protein conformation that binds the tetrahedral intermediate(s) formed during glutamine hydrolysis. Inhibited by the product CTP, via allosteric rather than competitive inhibition.
  Function: Catalyzes the ATP-dependent amination of UTP to CTP with either L-glutamine or ammonia as the source of nitrogen. Regulates intracellular CTP levels through interactions with the four ribonucleotide triphosphates.
  Evidence for the pathway: by sequence model

Pathway: CTP biosynthesis via de novo pathway (pyrimidine metabolism) in Corynebacterium glutamicum (strain ATCC 13032 / DSM 20300 / JCM 1318 / BCRC 11384 / CCUG 27702 / LMG 3730 / NBRC 12168 / NCIMB 10025 / NRRL B-2784 / 534).
